FGF21: pathway-derived functional interactions
Reactome functional interaction network. Organism: Homo sapiens.

FGF21 acts on [activation] SLC2A1.
FGF21 is acted on by [expression control] CEBPB, HDAC2, MYC.